MNXR187432: reaction in the MetaNetX namespace

Reaction: (2R,3R)-dihydrokaempferol + Reduced flavin + O2 = (2R,3R)-dihydroquercetin + Flavin + H2O
Not balanced or not checked.

The same reaction in each source database:
- ModelSEED rxn47424: O2 + Aromadendrin + Reduced flavin = H2O + H+ + Taxifolin + Flavin
